beta-Alanine metabolism in Candidatus Midichloria mitochondrii
Subsystem of Lesiczka2024 - Genome-scale Metabolic Model Midichloria mitochondrii (BioModels MODEL2404170001), a genome-scale metabolic model of Candidatus Midichloria mitochondrii. It holds 1 reaction and 1 gene.
The model assigns no subsystems; reactions are grouped by the KEGG pathway of their KEGG reaction, so a group may be only a fragment of its pathway.

- 5,6-dihydrouracil + Nicotinamide adenine dinucleotide phosphate <=> H+ + Nicotinamide adenine dinucleotide phosphate - reduced + Uracil in the cytosol. Dihydrouracil dehydrogenase (NADP) (EC 1.3.1.2), encoded by Ir9_Mm_00084.